Drug: Flanvotumab (USAN)
KEGG drug D10124

## Properties
- Formula: C6470H9986N1714O2018S46
- Exact mass: 145453.8626
- Mol weight: 145543.86
- Type: Peptide Monoclonal antibody
- Sequence: (A chain) QVQLVQSGSE LKKPGASVKI SCKASGYTFT SYAMNWVRQA PGQGLESMGW INTNTGNPTY AQGFTGRFVF SMDTSVSTAY LQISSLKAED TAIYYCAPRY SSSWYLDYWG QGTLVTVSSA STKGPSVFPL APSSKSTSGG TAALGCLVKD YFPEPVTVSW NSGALTSGVH TFPAVLQSSG LYSLSSVVTV PSSSLGTQTY ICNVNHKPSN TKVDKRVEPK SCDKTHTCPP CPAPELLGGP SVFLFPPKPK DTLMISRTPE VTCVVVDVSH EDPEVKFNWY VDGVEVHNAK TKPREEQYNS TYRVVSVLTV LHQDWLNGKE YKCKVSNKAL PAPIEKTISK AKGQPREPQV YTLPPSREEM TKNQVSLTCL VKGFYPSDIA VEWESNGQPE NNYKTTPPVL DSDGSFFLYS KLTVDKSRWQ QGNVFSCSVM HEALHNHYTQ KSLSLSPGK (B chain) EIVLTQSPAT LSLSPGERAT LSCRASQSVS SYLAWYQQKP GQAPRLLIYD ASNRATGIPA RFSGSGSGTD FTLTISSLEP EDFAVYYCQQ RSNWLMYTFG QGTKLEIKRT VAAPSVFIFP PSDEQLKSGT ASVVCLLNNF YPREAKVQWK VDNALQSGNS QESVTEQDSK DSTYSLSSTL TLSKADYEKH KVYACEVTHQ GLSSPVTKSF NRGEC (Disulfide bridge: A22-A96, A146-A202, A222-B215, A228-A'228, A231-A'231, A263-A323, A369-A427, A'22-A'96, A'146-A'202, A'222-B'215, A'263-A'323, A'369-A'427, B23-B88, B135-B195, B'23-B'88, B'135-B'195)

## Efficacy
- Antineoplastic

## Comment
- Treatment of melanoma

## Cross-references
- CAS: 1188277-05-5
- PubChem: 135626842
